Relations of Homo sapiens MCRIP1 in PhosphoSitePlus, through Pathway Commons

MCRIP1 has its phosphorylation controlled by MAPK1 [PMID 19276368, 19651622, 20068231, 20071362, 20363803, 20686112 and 18 more]; MAPK3 [PMID 19276368, 19651622, 20068231, 20071362, 20363803, 20686112 and 18 more].